# D-Mannitol 1-phosphate
KEGG compound C00644

Properties:
* Formula: C6H15O9P
* Exact mass: 262.0454
* Mol weight: 262.15

Reactions:
* D-Mannitol 1-phosphate + NAD+ <=> D-Fructose 6-phosphate + NADH + H+ (R00758, EC 1.1.1.17)
* D-Mannitol 1-phosphate + NADP+ <=> D-Mannose 6-phosphate + NADPH + H+ (R01817, EC 1.1.1.224)
* D-Mannitol 1-phosphate + H2O <=> Mannitol + Orthophosphate (R02167, EC 3.1.3.22)
* D-Mannitol 1-phosphate + NAD+ <=> beta-D-Fructose 6-phosphate + NADH + H+ (R02703, EC 1.1.1.17)
* Protein N(pi)-phospho-L-histidine + Mannitol <=> Protein histidine + D-Mannitol 1-phosphate (R02704, EC 2.7.1.197)

Pathways:
* Fructose and mannose metabolism (map00051)
* Metabolic pathways (map01100)
* Phosphotransferase system (PTS) (map02060)

Cross-references:
* CAS: 15806-48-1
* PubChem: 3917
* ChEBI: 16298
* KNApSAcK: C00019638
* PDB-CCD: 44H[PDBj]
* J-GLOBAL: J923.291E
